Inf2 (MGI:MGI:1917685)
GO-CAM causal activity model. Organism: Mus musculus.

Annotated activities:
- Inf2 acts causally upstream of or within regulation of mitochondrial fission [sequence orthology: GO_REF:0000008]
- Inf2 acts causally upstream of or within regulation of cellular component size [mutant phenotype: PMID 23349293]